Selenocysteinyl-tRNA(Sec) biosynthesis in Staphylococcus saprophyticus subsp. saprophyticus (strain ATCC 15305 / DSM 20229 / NCIMB 8711 / NCTC 7292 / S-41)

Class: Aminoacyl-tRNA biosynthesis

Sub-pathway: L-seryl-tRNA(Sec) from L-serine and tRNA(Sec)
Step 1 of 1: Serine--tRNA ligase, gene serS (SSP0009), UniProt Q4A172, EC 6.1.1.11
  tRNA(Ser) + L-serine + ATP = L-seryl-tRNA(Ser) + AMP + diphosphate + H(+) [RHEA:12292]
  tRNA(Sec) + L-serine + ATP = L-seryl-tRNA(Sec) + AMP + diphosphate + H(+) [RHEA:42580]
  Location: Cytoplasm
  Function: Catalyzes the attachment of serine to tRNA(Ser). Is also able to aminoacylate tRNA(Sec) with serine, to form the misacylated tRNA L-seryl-tRNA(Sec), which will be further converted into selenocysteinyl-tRNA(Sec).
  Evidence for the pathway: by sequence model
